S-(1,2-dichlorovinyl)cysteine (part 5 of 20)
Homo sapiens, Comparative Toxicogenomics Database, MeSH C039961

- [S-(1,2-dichlorovinyl)cysteine affects the susceptibility to Lipopolysaccharides] which results in increased expression of CUBNP2 mRNA (PMID 35811015)
- [S-(1,2-dichlorovinyl)cysteine co-treated with Lipopolysaccharides] results in decreased expression of CUBNP2 mRNA (PMID 35811015)
- [S-(1,2-dichlorovinyl)cysteine affects the susceptibility to Lipopolysaccharides] which results in increased expression of CUX2 mRNA (PMID 35811015)
- S-(1,2-dichlorovinyl)cysteine inhibits the reaction [Lipopolysaccharides results in increased expression of CX3CL1 mRNA] (PMID 35811015)
- [S-(1,2-dichlorovinyl)cysteine affects the susceptibility to Lipopolysaccharides] which results in increased expression of CX3CR1 mRNA (PMID 35811015)
- [S-(1,2-dichlorovinyl)cysteine co-treated with Lipopolysaccharides] results in decreased expression of CX3CR1 mRNA (PMID 35811015)
- [S-(1,2-dichlorovinyl)cysteine affects the susceptibility to Lipopolysaccharides] which results in increased expression of CXADR mRNA (PMID 35811015)
- [S-(1,2-dichlorovinyl)cysteine co-treated with Lipopolysaccharides] results in decreased expression of CXADR mRNA (PMID 35811015)
- [S-(1,2-dichlorovinyl)cysteine affects the susceptibility to Lipopolysaccharides] which results in increased expression of CXCL1 mRNA (PMID 35811015)
- [S-(1,2-dichlorovinyl)cysteine co-treated with Lipopolysaccharides] results in increased expression of CXCL1 mRNA (PMID 35811015)
- [S-(1,2-dichlorovinyl)cysteine co-treated with Lipopolysaccharides] results in increased expression of CXCL10 mRNA (PMID 35811015)
- S-(1,2-dichlorovinyl)cysteine inhibits the reaction [Lipopolysaccharides results in increased expression of CXCL10 mRNA] (PMID 35811015)
- [S-(1,2-dichlorovinyl)cysteine co-treated with Lipopolysaccharides] results in increased expression of CXCL11 mRNA (PMID 35811015)
- S-(1,2-dichlorovinyl)cysteine inhibits the reaction [Lipopolysaccharides results in increased expression of CXCL11 mRNA] (PMID 35811015)
- [S-(1,2-dichlorovinyl)cysteine affects the susceptibility to Lipopolysaccharides] which results in increased expression of CXCL12 mRNA (PMID 35811015)
- [S-(1,2-dichlorovinyl)cysteine co-treated with Lipopolysaccharides] results in increased expression of CXCL12 mRNA (PMID 35811015)
- [S-(1,2-dichlorovinyl)cysteine affects the susceptibility to Lipopolysaccharides] which results in increased expression of CXCL13 mRNA (PMID 35811015)
- [S-(1,2-dichlorovinyl)cysteine affects the susceptibility to Lipopolysaccharides] which results in increased expression of CXCL2 mRNA (PMID 35811015)
- [S-(1,2-dichlorovinyl)cysteine co-treated with Lipopolysaccharides] results in increased expression of CXCL2 mRNA (PMID 35811015)
- [S-(1,2-dichlorovinyl)cysteine affects the susceptibility to Lipopolysaccharides] which results in increased expression of CXCL3 mRNA (PMID 35811015)
- [S-(1,2-dichlorovinyl)cysteine co-treated with Lipopolysaccharides] results in increased expression of CXCL3 mRNA (PMID 35811015)
- [S-(1,2-dichlorovinyl)cysteine affects the susceptibility to Lipopolysaccharides] which results in increased expression of CXCL6 mRNA (PMID 35811015)
- [S-(1,2-dichlorovinyl)cysteine co-treated with Lipopolysaccharides] results in increased expression of CXCL6 mRNA (PMID 35811015)
- [S-(1,2-dichlorovinyl)cysteine affects the susceptibility to Lipopolysaccharides] which results in increased expression of CXCL8 mRNA (PMID 35811015)
- [S-(1,2-dichlorovinyl)cysteine co-treated with Lipopolysaccharides] results in increased expression of CXCL8 mRNA (PMID 35811015)
- S-(1,2-dichlorovinyl)cysteine inhibits the reaction [Lipopolysaccharides results in increased expression of CXCL9 mRNA] (PMID 35811015)
- [S-(1,2-dichlorovinyl)cysteine affects the susceptibility to Lipopolysaccharides] which results in increased expression of CXCR2 mRNA (PMID 35811015)
- [S-(1,2-dichlorovinyl)cysteine co-treated with Lipopolysaccharides] results in decreased expression of CXCR2 mRNA (PMID 35811015)
- [S-(1,2-dichlorovinyl)cysteine affects the susceptibility to Lipopolysaccharides] which results in increased expression of CXCR3 mRNA (PMID 35811015)
- [S-(1,2-dichlorovinyl)cysteine co-treated with Lipopolysaccharides] results in decreased expression of CXCR3 mRNA (PMID 35811015)
- [S-(1,2-dichlorovinyl)cysteine affects the susceptibility to Lipopolysaccharides] which results in increased expression of CXORF58 mRNA (PMID 35811015)
- [S-(1,2-dichlorovinyl)cysteine co-treated with Lipopolysaccharides] results in increased expression of CXORF58 mRNA (PMID 35811015)
- [S-(1,2-dichlorovinyl)cysteine affects the susceptibility to Lipopolysaccharides] which results in increased expression of CYB5RL mRNA (PMID 35811015)
- [S-(1,2-dichlorovinyl)cysteine affects the susceptibility to Lipopolysaccharides] which results in increased expression of CYLD mRNA (PMID 35811015)
- [S-(1,2-dichlorovinyl)cysteine affects the susceptibility to Lipopolysaccharides] which results in increased expression of CYP1A1 mRNA (PMID 35811015)
- [S-(1,2-dichlorovinyl)cysteine co-treated with Lipopolysaccharides] results in increased expression of CYP1A1 mRNA (PMID 35811015)
- S-(1,2-dichlorovinyl)cysteine inhibits the reaction [Lipopolysaccharides results in increased expression of CYP26B1 mRNA] (PMID 35811015)
- [S-(1,2-dichlorovinyl)cysteine co-treated with Colforsin] results in decreased expression of CYP2E1 mRNA (PMID 37544576)
- S-(1,2-dichlorovinyl)cysteine inhibits the reaction [Lipopolysaccharides results in decreased expression of CYP2T1P mRNA] (PMID 35811015)
- [S-(1,2-dichlorovinyl)cysteine co-treated with Colforsin] results in increased expression of CYP3A4 mRNA (PMID 37544576)
- [S-(1,2-dichlorovinyl)cysteine affects the susceptibility to Lipopolysaccharides] which results in increased expression of CYP3A5 mRNA (PMID 35811015)
- [S-(1,2-dichlorovinyl)cysteine co-treated with Lipopolysaccharides] results in increased expression of CYP3A5 mRNA (PMID 35811015)
- [S-(1,2-dichlorovinyl)cysteine affects the susceptibility to Lipopolysaccharides] which results in increased expression of CYP4F22 mRNA (PMID 35811015)
- [S-(1,2-dichlorovinyl)cysteine co-treated with Lipopolysaccharides] results in decreased expression of CYP4F22 mRNA (PMID 35811015)
- [S-(1,2-dichlorovinyl)cysteine affects the susceptibility to Lipopolysaccharides] which results in increased expression of CYP4F3 mRNA (PMID 35811015)
- [S-(1,2-dichlorovinyl)cysteine co-treated with Lipopolysaccharides] results in increased expression of CYP4F3 mRNA (PMID 35811015)
- [S-(1,2-dichlorovinyl)cysteine affects the susceptibility to Lipopolysaccharides] which results in increased expression of CYP51A1-AS1 mRNA (PMID 35811015)
- [S-(1,2-dichlorovinyl)cysteine affects the susceptibility to Lipopolysaccharides] which results in increased expression of CYP51A1P3 mRNA (PMID 35811015)
- [S-(1,2-dichlorovinyl)cysteine affects the susceptibility to Lipopolysaccharides] which results in increased expression of CYP7A1 mRNA (PMID 35811015)
- [S-(1,2-dichlorovinyl)cysteine co-treated with Lipopolysaccharides] results in increased expression of CYP7A1 mRNA (PMID 35811015)
- [S-(1,2-dichlorovinyl)cysteine affects the susceptibility to Lipopolysaccharides] which results in increased expression of CYP7B1 mRNA (PMID 35811015)
- [S-(1,2-dichlorovinyl)cysteine co-treated with Lipopolysaccharides] results in increased expression of CYP7B1 mRNA (PMID 35811015)
- [S-(1,2-dichlorovinyl)cysteine affects the susceptibility to Lipopolysaccharides] which results in increased expression of CYSLTR1 mRNA (PMID 35811015)
- [S-(1,2-dichlorovinyl)cysteine co-treated with Lipopolysaccharides] results in decreased expression of CYSLTR1 mRNA (PMID 35811015)
- [S-(1,2-dichlorovinyl)cysteine affects the susceptibility to Lipopolysaccharides] which results in increased expression of CYSLTR2 mRNA (PMID 35811015)
- [S-(1,2-dichlorovinyl)cysteine co-treated with Lipopolysaccharides] results in decreased expression of CYSLTR2 mRNA (PMID 35811015)
- [S-(1,2-dichlorovinyl)cysteine affects the susceptibility to Lipopolysaccharides] which results in increased expression of DAB2 mRNA (PMID 35811015)
- [S-(1,2-dichlorovinyl)cysteine affects the susceptibility to Lipopolysaccharides] which results in increased expression of DACT1 mRNA (PMID 35811015)
- [S-(1,2-dichlorovinyl)cysteine affects the susceptibility to Lipopolysaccharides] which results in increased expression of DACT3 mRNA (PMID 35811015)
- [S-(1,2-dichlorovinyl)cysteine affects the susceptibility to Lipopolysaccharides] which results in increased expression of DBN1 mRNA (PMID 35811015)
- [S-(1,2-dichlorovinyl)cysteine co-treated with Lipopolysaccharides] results in decreased expression of DBN1 mRNA (PMID 35811015)
- [S-(1,2-dichlorovinyl)cysteine affects the susceptibility to Lipopolysaccharides] which results in increased expression of DCAF12L2 mRNA (PMID 35811015)
- [S-(1,2-dichlorovinyl)cysteine co-treated with Lipopolysaccharides] results in increased expression of DCAF12L2 mRNA (PMID 35811015)
- [S-(1,2-dichlorovinyl)cysteine co-treated with Lipopolysaccharides] results in increased expression of DCAF4L1 mRNA (PMID 35811015)
- [S-(1,2-dichlorovinyl)cysteine affects the susceptibility to Lipopolysaccharides] which results in increased expression of DCDC2 mRNA (PMID 35811015)
- [S-(1,2-dichlorovinyl)cysteine co-treated with Lipopolysaccharides] results in decreased expression of DCHS1 mRNA (PMID 35811015)
- [S-(1,2-dichlorovinyl)cysteine co-treated with Lipopolysaccharides] results in decreased expression of DCLK2 mRNA (PMID 35811015)
- [S-(1,2-dichlorovinyl)cysteine affects the susceptibility to Lipopolysaccharides] which results in increased expression of DCSTAMP mRNA (PMID 35811015)
- [S-(1,2-dichlorovinyl)cysteine affects the susceptibility to Lipopolysaccharides] which results in increased expression of DCT mRNA (PMID 35811015)
- [S-(1,2-dichlorovinyl)cysteine affects the susceptibility to Lipopolysaccharides] which results in increased expression of DCUN1D3 mRNA (PMID 35811015)
- [S-(1,2-dichlorovinyl)cysteine affects the susceptibility to Lipopolysaccharides] which results in increased expression of DDIT4 mRNA (PMID 35811015)
- [S-(1,2-dichlorovinyl)cysteine co-treated with Lipopolysaccharides] results in increased expression of DDIT4 mRNA (PMID 35811015)
- [S-(1,2-dichlorovinyl)cysteine affects the susceptibility to Lipopolysaccharides] which results in increased expression of DDIT4-AS1 mRNA (PMID 35811015)
- [S-(1,2-dichlorovinyl)cysteine affects the susceptibility to Lipopolysaccharides] which results in increased expression of DDIT4L mRNA (PMID 35811015)
- [S-(1,2-dichlorovinyl)cysteine co-treated with Lipopolysaccharides] results in decreased expression of DDIT4L mRNA (PMID 35811015)
- [S-(1,2-dichlorovinyl)cysteine affects the susceptibility to Lipopolysaccharides] which results in increased expression of DDR1 mRNA (PMID 35811015)
- [S-(1,2-dichlorovinyl)cysteine affects the susceptibility to Lipopolysaccharides] which results in increased expression of DDX21 mRNA (PMID 35811015)
- [S-(1,2-dichlorovinyl)cysteine affects the susceptibility to Lipopolysaccharides] which results in increased expression of DDX59-AS1 mRNA (PMID 35811015)
- [S-(1,2-dichlorovinyl)cysteine co-treated with Lipopolysaccharides] results in increased expression of DDX59-AS1 mRNA (PMID 35811015)
- [S-(1,2-dichlorovinyl)cysteine affects the susceptibility to Lipopolysaccharides] which results in increased expression of DDX60 mRNA (PMID 35811015)
- [S-(1,2-dichlorovinyl)cysteine affects the susceptibility to Lipopolysaccharides] which results in increased expression of DEF6 mRNA (PMID 35811015)
- [S-(1,2-dichlorovinyl)cysteine co-treated with Lipopolysaccharides] results in decreased expression of DEF6 mRNA (PMID 35811015)
- [S-(1,2-dichlorovinyl)cysteine affects the susceptibility to Lipopolysaccharides] which results in increased expression of DEFB124 mRNA (PMID 35811015)
- [S-(1,2-dichlorovinyl)cysteine co-treated with Lipopolysaccharides] results in increased expression of DEFB124 mRNA (PMID 35811015)
- [S-(1,2-dichlorovinyl)cysteine co-treated with Lipopolysaccharides] results in decreased expression of DENND1B mRNA (PMID 35811015)
- [S-(1,2-dichlorovinyl)cysteine co-treated with Lipopolysaccharides] results in decreased expression of DENND2B mRNA (PMID 35811015)
- [S-(1,2-dichlorovinyl)cysteine affects the susceptibility to Lipopolysaccharides] which results in increased expression of DENND4A mRNA (PMID 35811015)
- [S-(1,2-dichlorovinyl)cysteine affects the susceptibility to Lipopolysaccharides] which results in increased expression of DENND5A mRNA (PMID 35811015)
- [S-(1,2-dichlorovinyl)cysteine co-treated with Lipopolysaccharides] results in decreased expression of DEPDC1 mRNA (PMID 35811015)
- [S-(1,2-dichlorovinyl)cysteine affects the susceptibility to Lipopolysaccharides] which results in increased expression of DEPP1 mRNA (PMID 35811015)
- [S-(1,2-dichlorovinyl)cysteine affects the susceptibility to Lipopolysaccharides] which results in increased expression of DEPTOR mRNA (PMID 35811015)
- [S-(1,2-dichlorovinyl)cysteine affects the susceptibility to Lipopolysaccharides] which results in increased expression of DEUP1 mRNA (PMID 35811015)
- [S-(1,2-dichlorovinyl)cysteine co-treated with Lipopolysaccharides] results in increased expression of DEUP1 mRNA (PMID 35811015)
- [S-(1,2-dichlorovinyl)cysteine affects the susceptibility to Lipopolysaccharides] which results in increased expression of DGAT2L7P mRNA (PMID 35811015)
- [S-(1,2-dichlorovinyl)cysteine co-treated with Lipopolysaccharides] results in increased expression of DGKB mRNA (PMID 35811015)
- S-(1,2-dichlorovinyl)cysteine inhibits the reaction [Lipopolysaccharides results in decreased expression of DGKG mRNA] (PMID 35811015)
- [S-(1,2-dichlorovinyl)cysteine affects the susceptibility to Lipopolysaccharides] which results in increased expression of DGKI mRNA (PMID 35811015)
- [S-(1,2-dichlorovinyl)cysteine co-treated with Lipopolysaccharides] results in increased expression of DGKI mRNA (PMID 35811015)
- [S-(1,2-dichlorovinyl)cysteine affects the susceptibility to Lipopolysaccharides] which results in increased expression of DHRS2 mRNA (PMID 35811015)
- [S-(1,2-dichlorovinyl)cysteine co-treated with Lipopolysaccharides] results in increased expression of DHRS2 mRNA (PMID 35811015)
- [S-(1,2-dichlorovinyl)cysteine co-treated with Lipopolysaccharides] results in decreased expression of DHRS3 mRNA (PMID 35811015)
- S-(1,2-dichlorovinyl)cysteine inhibits the reaction [Lipopolysaccharides results in decreased expression of DHRS4L1 mRNA] (PMID 35811015)
- [S-(1,2-dichlorovinyl)cysteine co-treated with Lipopolysaccharides] results in decreased expression of DHRS9 mRNA (PMID 35811015)
- [S-(1,2-dichlorovinyl)cysteine affects the susceptibility to Lipopolysaccharides] which results in increased expression of DHX58 mRNA (PMID 35811015)
- [S-(1,2-dichlorovinyl)cysteine affects the susceptibility to Lipopolysaccharides] which results in increased expression of DIO2 mRNA (PMID 35811015)
- [S-(1,2-dichlorovinyl)cysteine co-treated with Lipopolysaccharides] results in increased expression of DIO2 mRNA (PMID 35811015)
- [S-(1,2-dichlorovinyl)cysteine co-treated with Lipopolysaccharides] results in decreased expression of DIRAS1 mRNA (PMID 35811015)
- [S-(1,2-dichlorovinyl)cysteine affects the susceptibility to Lipopolysaccharides] which results in increased expression of DIRAS2 mRNA (PMID 35811015)
- [S-(1,2-dichlorovinyl)cysteine affects the susceptibility to Lipopolysaccharides] which results in increased expression of DIRC1 mRNA (PMID 35811015)
- [S-(1,2-dichlorovinyl)cysteine co-treated with Lipopolysaccharides] results in increased expression of DIRC1 mRNA (PMID 35811015)
- [S-(1,2-dichlorovinyl)cysteine affects the susceptibility to Lipopolysaccharides] which results in increased expression of DISC1 mRNA (PMID 35811015)
- [S-(1,2-dichlorovinyl)cysteine co-treated with Lipopolysaccharides] results in decreased expression of DISC1 mRNA (PMID 35811015)
- [S-(1,2-dichlorovinyl)cysteine affects the susceptibility to Lipopolysaccharides] which results in increased expression of DISC1FP1 mRNA (PMID 35811015)
- [S-(1,2-dichlorovinyl)cysteine co-treated with Lipopolysaccharides] results in increased expression of DISC1FP1 mRNA (PMID 35811015)
- [S-(1,2-dichlorovinyl)cysteine affects the susceptibility to Lipopolysaccharides] which results in increased expression of DISP2 mRNA (PMID 35811015)
- [S-(1,2-dichlorovinyl)cysteine co-treated with Lipopolysaccharides] results in decreased expression of DISP2 mRNA (PMID 35811015)
- [S-(1,2-dichlorovinyl)cysteine affects the susceptibility to Lipopolysaccharides] which results in increased expression of DKK2 mRNA (PMID 35811015)
- [S-(1,2-dichlorovinyl)cysteine affects the susceptibility to Lipopolysaccharides] which results in increased expression of DLEU2L mRNA (PMID 35811015)
- [S-(1,2-dichlorovinyl)cysteine affects the susceptibility to Lipopolysaccharides] which results in increased expression of DLEU7 mRNA (PMID 35811015)
- [S-(1,2-dichlorovinyl)cysteine co-treated with Lipopolysaccharides] results in decreased expression of DLG3 mRNA (PMID 35811015)
- S-(1,2-dichlorovinyl)cysteine promotes the reaction [Lipopolysaccharides results in decreased expression of DLG3 mRNA] (PMID 35811015)
- [S-(1,2-dichlorovinyl)cysteine affects the susceptibility to Lipopolysaccharides] which results in increased expression of DLG5-AS1 mRNA (PMID 35811015)
- S-(1,2-dichlorovinyl)cysteine inhibits the reaction [Lipopolysaccharides results in decreased expression of DLGAP1 mRNA] (PMID 35811015)
- [S-(1,2-dichlorovinyl)cysteine co-treated with Lipopolysaccharides] results in decreased expression of DLGAP5 mRNA (PMID 35811015)
- [S-(1,2-dichlorovinyl)cysteine affects the susceptibility to Lipopolysaccharides] which results in increased expression of DLL1 mRNA (PMID 35811015)
- [S-(1,2-dichlorovinyl)cysteine co-treated with Lipopolysaccharides] results in increased expression of DLL4 mRNA (PMID 35811015)
- S-(1,2-dichlorovinyl)cysteine inhibits the reaction [Lipopolysaccharides results in increased expression of DLL4 mRNA] (PMID 35811015)
- [S-(1,2-dichlorovinyl)cysteine affects the susceptibility to Lipopolysaccharides] which results in increased expression of DLX3 mRNA (PMID 35811015)
- [S-(1,2-dichlorovinyl)cysteine co-treated with Lipopolysaccharides] results in decreased expression of DLX3 mRNA (PMID 35811015)
- [S-(1,2-dichlorovinyl)cysteine affects the susceptibility to Lipopolysaccharides] which results in increased expression of DLX4 mRNA (PMID 35811015)
- [S-(1,2-dichlorovinyl)cysteine co-treated with Lipopolysaccharides] results in decreased expression of DLX4 mRNA (PMID 35811015)
- [S-(1,2-dichlorovinyl)cysteine affects the susceptibility to Lipopolysaccharides] which results in increased expression of DMD mRNA (PMID 35811015)
- [S-(1,2-dichlorovinyl)cysteine co-treated with Lipopolysaccharides] results in increased expression of DMKN mRNA (PMID 35811015)
- [S-(1,2-dichlorovinyl)cysteine affects the susceptibility to Lipopolysaccharides] which results in increased expression of DMRT2 mRNA (PMID 35811015)
- [S-(1,2-dichlorovinyl)cysteine co-treated with Lipopolysaccharides] results in decreased expression of DMRT2 mRNA (PMID 35811015)
- [S-(1,2-dichlorovinyl)cysteine affects the susceptibility to Lipopolysaccharides] which results in increased expression of DMRTB1 mRNA (PMID 35811015)
- [S-(1,2-dichlorovinyl)cysteine co-treated with Lipopolysaccharides] results in increased expression of DMRTB1 mRNA (PMID 35811015)
- [S-(1,2-dichlorovinyl)cysteine affects the susceptibility to Lipopolysaccharides] which results in increased expression of DNAAF1 mRNA (PMID 35811015)
- [S-(1,2-dichlorovinyl)cysteine co-treated with Lipopolysaccharides] results in increased expression of DNAAF1 mRNA (PMID 35811015)
- [S-(1,2-dichlorovinyl)cysteine affects the susceptibility to Lipopolysaccharides] which results in increased expression of DNAAF3 mRNA (PMID 35811015)
- [S-(1,2-dichlorovinyl)cysteine affects the susceptibility to Lipopolysaccharides] which results in increased expression of DNAAF4 mRNA (PMID 35811015)
- [S-(1,2-dichlorovinyl)cysteine affects the susceptibility to Lipopolysaccharides] which results in increased expression of DNAH12 mRNA (PMID 35811015)
- [S-(1,2-dichlorovinyl)cysteine co-treated with Lipopolysaccharides] results in increased expression of DNAH12 mRNA (PMID 35811015)
- [S-(1,2-dichlorovinyl)cysteine affects the susceptibility to Lipopolysaccharides] which results in increased expression of DNAI3 mRNA (PMID 35811015)
- [S-(1,2-dichlorovinyl)cysteine co-treated with Lipopolysaccharides] results in increased expression of DNAI3 mRNA (PMID 35811015)
- [S-(1,2-dichlorovinyl)cysteine affects the susceptibility to Lipopolysaccharides] which results in increased expression of DNAI7 mRNA (PMID 35811015)
- [S-(1,2-dichlorovinyl)cysteine co-treated with Lipopolysaccharides] results in increased expression of DNAI7 mRNA (PMID 35811015)
- [S-(1,2-dichlorovinyl)cysteine co-treated with Lipopolysaccharides] results in increased expression of DNAJB5-DT mRNA (PMID 35811015)
- [S-(1,2-dichlorovinyl)cysteine affects the susceptibility to Lipopolysaccharides] which results in increased expression of DNAJC19P5 mRNA (PMID 35811015)
- [S-(1,2-dichlorovinyl)cysteine co-treated with Lipopolysaccharides] results in increased expression of DNAJC6 mRNA (PMID 35811015)
- [S-(1,2-dichlorovinyl)cysteine affects the susceptibility to Lipopolysaccharides] which results in increased expression of DNASE1L3 mRNA (PMID 35811015)
- [S-(1,2-dichlorovinyl)cysteine co-treated with Lipopolysaccharides] results in increased expression of DNASE1L3 mRNA (PMID 35811015)
- [S-(1,2-dichlorovinyl)cysteine affects the susceptibility to Lipopolysaccharides] which results in increased expression of DND1P1 mRNA (PMID 35811015)
- [S-(1,2-dichlorovinyl)cysteine affects the susceptibility to Lipopolysaccharides] which results in increased expression of DNM3OS mRNA (PMID 35811015)
- [S-(1,2-dichlorovinyl)cysteine affects the susceptibility to Lipopolysaccharides] which results in increased expression of DNMT3L mRNA (PMID 35811015)
- S-(1,2-dichlorovinyl)cysteine inhibits the reaction [Lipopolysaccharides results in increased expression of DOC2B mRNA] (PMID 35811015)
- [S-(1,2-dichlorovinyl)cysteine affects the susceptibility to Lipopolysaccharides] which results in increased expression of DOCK3 mRNA (PMID 35811015)
- [S-(1,2-dichlorovinyl)cysteine co-treated with Lipopolysaccharides] results in decreased expression of DOCK3 mRNA (PMID 35811015)
- S-(1,2-dichlorovinyl)cysteine inhibits the reaction [Lipopolysaccharides results in decreased expression of DOCK8-AS1 mRNA] (PMID 35811015)
- [S-(1,2-dichlorovinyl)cysteine affects the susceptibility to Lipopolysaccharides] which results in increased expression of DOK2 mRNA (PMID 35811015)
- [S-(1,2-dichlorovinyl)cysteine affects the susceptibility to Lipopolysaccharides] which results in increased expression of DOK3 mRNA (PMID 35811015)
- [S-(1,2-dichlorovinyl)cysteine co-treated with Lipopolysaccharides] results in decreased expression of DOK3 mRNA (PMID 35811015)
- [S-(1,2-dichlorovinyl)cysteine co-treated with Lipopolysaccharides] results in decreased expression of DOK7 mRNA (PMID 35811015)
- [S-(1,2-dichlorovinyl)cysteine affects the susceptibility to Lipopolysaccharides] which results in increased expression of DPF3 mRNA (PMID 35811015)
- [S-(1,2-dichlorovinyl)cysteine co-treated with Lipopolysaccharides] results in decreased expression of DPF3 mRNA (PMID 35811015)
- [S-(1,2-dichlorovinyl)cysteine co-treated with Lipopolysaccharides] results in increased expression of DPYS mRNA (PMID 35811015)
- [S-(1,2-dichlorovinyl)cysteine affects the susceptibility to Lipopolysaccharides] which results in increased expression of DQX1 mRNA (PMID 35811015)
- [S-(1,2-dichlorovinyl)cysteine affects the susceptibility to Lipopolysaccharides] which results in increased expression of DRAM1 mRNA (PMID 35811015)
- [S-(1,2-dichlorovinyl)cysteine co-treated with Lipopolysaccharides] results in increased expression of DRAM1 mRNA (PMID 35811015)
- [S-(1,2-dichlorovinyl)cysteine co-treated with Lipopolysaccharides] results in decreased expression of DRAXIN mRNA (PMID 35811015)
- [S-(1,2-dichlorovinyl)cysteine affects the susceptibility to Lipopolysaccharides] which results in increased expression of DRC1 mRNA (PMID 35811015)
- [S-(1,2-dichlorovinyl)cysteine co-treated with Lipopolysaccharides] results in increased expression of DRC1 mRNA (PMID 35811015)
- [S-(1,2-dichlorovinyl)cysteine affects the susceptibility to Lipopolysaccharides] which results in increased expression of DRC10 mRNA (PMID 35811015)
- [S-(1,2-dichlorovinyl)cysteine co-treated with Lipopolysaccharides] results in decreased expression of DRC10 mRNA (PMID 35811015)
- [S-(1,2-dichlorovinyl)cysteine affects the susceptibility to Lipopolysaccharides] which results in increased expression of DRC7 mRNA (PMID 35811015)
- [S-(1,2-dichlorovinyl)cysteine affects the susceptibility to Lipopolysaccharides] which results in increased expression of DRD5 mRNA (PMID 35811015)
- [S-(1,2-dichlorovinyl)cysteine co-treated with Lipopolysaccharides] results in increased expression of DRD5 mRNA (PMID 35811015)
- [S-(1,2-dichlorovinyl)cysteine co-treated with Lipopolysaccharides] results in decreased expression of DSC2 mRNA (PMID 35811015)
- [S-(1,2-dichlorovinyl)cysteine affects the susceptibility to Lipopolysaccharides] which results in increased expression of DSC3 mRNA (PMID 35811015)
- [S-(1,2-dichlorovinyl)cysteine co-treated with Lipopolysaccharides] results in decreased expression of DSCC1 mRNA (PMID 35811015)
- [S-(1,2-dichlorovinyl)cysteine affects the susceptibility to Lipopolysaccharides] which results in increased expression of DSG2 mRNA (PMID 35811015)
- S-(1,2-dichlorovinyl)cysteine inhibits the reaction [Lipopolysaccharides results in increased expression of DSP mRNA] (PMID 35811015)
- [S-(1,2-dichlorovinyl)cysteine affects the susceptibility to Lipopolysaccharides] which results in increased expression of DTX1 mRNA (PMID 35811015)
- [S-(1,2-dichlorovinyl)cysteine co-treated with Lipopolysaccharides] results in decreased expression of DTX1 mRNA (PMID 35811015)
- [S-(1,2-dichlorovinyl)cysteine affects the susceptibility to Lipopolysaccharides] which results in increased expression of DTX3L mRNA (PMID 35811015)
- [S-(1,2-dichlorovinyl)cysteine affects the susceptibility to Lipopolysaccharides] which results in increased expression of DTX4 mRNA (PMID 35811015)
- [S-(1,2-dichlorovinyl)cysteine affects the susceptibility to Lipopolysaccharides] which results in increased expression of DUOX1 mRNA (PMID 35811015)
- S-(1,2-dichlorovinyl)cysteine inhibits the reaction [Lipopolysaccharides results in increased expression of DUOX2 mRNA] (PMID 35811015)
- [S-(1,2-dichlorovinyl)cysteine affects the susceptibility to Lipopolysaccharides] which results in increased expression of DUSP1 mRNA (PMID 35811015)
- [S-(1,2-dichlorovinyl)cysteine affects the susceptibility to Lipopolysaccharides] which results in increased expression of DUSP13B mRNA (PMID 35811015)
- [S-(1,2-dichlorovinyl)cysteine co-treated with Lipopolysaccharides] results in increased expression of DUSP13B mRNA (PMID 35811015)
- [S-(1,2-dichlorovinyl)cysteine co-treated with Lipopolysaccharides] results in increased expression of DUSP15 mRNA (PMID 35811015)
- [S-(1,2-dichlorovinyl)cysteine affects the susceptibility to Lipopolysaccharides] which results in increased expression of DUSP16 mRNA (PMID 35811015)
- [S-(1,2-dichlorovinyl)cysteine co-treated with Lipopolysaccharides] results in increased expression of DUSP16 mRNA (PMID 35811015)
- [S-(1,2-dichlorovinyl)cysteine affects the susceptibility to Lipopolysaccharides] which results in increased expression of DUSP19 mRNA (PMID 35811015)
- S-(1,2-dichlorovinyl)cysteine inhibits the reaction [Lipopolysaccharides results in increased expression of DUSP2 mRNA] (PMID 35811015)
- [S-(1,2-dichlorovinyl)cysteine affects the susceptibility to Lipopolysaccharides] which results in increased expression of DUSP29 mRNA (PMID 35811015)
- [S-(1,2-dichlorovinyl)cysteine affects the susceptibility to Lipopolysaccharides] which results in increased expression of DUSP5 mRNA (PMID 35811015)
- [S-(1,2-dichlorovinyl)cysteine affects the susceptibility to Lipopolysaccharides] which results in increased expression of DUSP7 mRNA (PMID 35811015)
- [S-(1,2-dichlorovinyl)cysteine co-treated with Lipopolysaccharides] results in decreased expression of DUSP7 mRNA (PMID 35811015)
- [S-(1,2-dichlorovinyl)cysteine affects the susceptibility to Lipopolysaccharides] which results in increased expression of DUSP8 mRNA (PMID 35811015)
- [S-(1,2-dichlorovinyl)cysteine co-treated with Lipopolysaccharides] results in increased expression of DUSP8 mRNA (PMID 35811015)
- [S-(1,2-dichlorovinyl)cysteine affects the susceptibility to Lipopolysaccharides] which results in increased expression of DYNC1I1 mRNA (PMID 35811015)
